transmembrane protein 196
KEGG ortholog K22195
Symbol: TMEM196

Genes in model organisms
Homo sapiens (human): TMEM196
